RKIP in the Regulation of EMT in the Tumor Microenvironment
The Role of RKIP in the Regulation of EMT in the Tumor Microenvironment. Hannah Cessna, et al. Cancers (Basel). 2022 Oct;14(19):4596. PMC9559516, F5

Crosstalk Between RKIP and EPCAM. RKIP inhibits the MEK/ERK signaling pathway by interrupting the interaction between Raf and MEK, stopping the progression of the signal through the pathway. Erk 2 is an inhibitor of GEF-H1, an activator of RhoA which helps in the stabilization of E-cadherin at adherens junctions. EPCAM regulates nectin1 which plays a role in E-cadherins ability to function as an adhesion molecule.

Automatic matches of the figure's words to Homo sapiens gene names (unchecked): NECTIN1, EPCAM, RHOA, CDH1
Automatic matches of the figure's words to Mus musculus gene names (unchecked): ras, Nectin1, Epcam, Rhoa, Cdh1
